Automatic matches of the figure's words to Drosophila melanogaster gene names (unchecked): as, Taz, Is, Wbp2, mst, red
Automatic matches of the figure's words to Homo sapiens gene names (unchecked): WBP2, LATS1, WWC3, LATS2
Automatic matches of the figure's words to Mus musculus gene names (unchecked): Wbp2, Lats1, Lats2

Caption: Schematic timeline of WBP2 implication in the Hippo pathway. WBP2 was first discovered to interact with YAP in 1995. Later in 2011, it was shown to promote growth in Drosophila by associating with Yorkie. In the same year, its oncogenic role affecting the Hippo pathway was first implicated in breast cancer through its association with TAZ. The oncogenic role of WBP2 in directing Hippo dysregulation was later extended to other cancer types including cutaneous squamous cell carcinoma (cSCC), non-small cell lung carcinoma (NSCLC) and gastric cancer. The Hippo pathway regulating WBP2 levels was identified to be through the Dicer–miRNA axis by MST. The text coloured in blue describes the transcriptional co-activator role of WBP2 in the Hippo pathway through binding to YAP and TAZ. The text coloured in red describes a non-transcriptional co-activator mechanism of WBP2 in the Hippo pathway. The arrow indicates the direction of regulation (i.e., WBP2 on Hippo/Hippo on WBP2). Created with BioRender.com.
Paper: Reciprocal Regulation of Hippo and WBP2 Signalling—Implications in Cancer Therapy. Yvonne Xinyi Lim, et al. Cells. 2021 Nov;10(11):3130. PMC8625973, F5
Pathway figure: Reciprocal Regulation of Hippo and WBP2 Signalling—Implications in Cancer Therapy
